Organism: Homo sapiens
Source: miRTarBase
Content: experimentally tested microRNA to target interactions; genes are those of the organism named

Repressed targets with strong evidence (15):
- BMF (Bcl2 modifying factor): Flow, Luciferase reporter assay, qRT-PCR (site UGGAUCAAGGUGGUGA, CUGAAUCUUCGAAUCCU); PMID 24488097
- CD82 (CD82 molecule): Immunohistochemistry, Luciferase reporter assay, qRT-PCR, Western blot (site CCAUCCUGGCUAACAUGGUGAAA, CCATCCCATCTAACACAAGTCAA); Immunofluorescence, Immunohistochemistry, Luciferase reporter assay, qRT-PCR, Western blot (site CCAUCCUGGCUAACAUGGUGAAA); PMID 24613834, 28252644
- CKS1B (CDC28 protein kinase regulatory subunit 1B): Luciferase reporter assay, Western blotting, qRT-PCR, RNA-seq (site GGGUG/GUGGUGAC, GCCGGGUGUUGUAUGUGUGGUGAC); PMID 36132985
- FOXJ2 (forkhead box J2): Luciferase reporter assay, qRT-PCR, Microarray, Western blot (site CACCACU); PMID 25451482
- FOXO3 (forkhead box O3): Microarray, qRT-PCR, Western blot; PMID 26540468
- G3BP1 (G3BP stress granule assembly factor 1): Luciferase reporter assay, Western blotting, qRT-PCR (site CUGGUUCCAACAGAAUGGUGAA); PMID 38243224
- MAPK1 (mitogen-activated protein kinase 1): Luciferase reporter assay, qRT-PCR, Western blot (site 5'UCCCCACUGCUCUCUGUGGUGAG3'); PMID 26151540
- MTHFD1 (methylenetetrahydrofolate dehydrogenase, cyclohydrolase and formyltetrahydrofolate synthetase 1): Luciferase reporter assay, qRT-PCR, Western blot (site UGUUAUGCAAUGCUGGAGACa/gUGGUGAAAUAGGCCAAAGAUUUCUUC); PMID 24123340
- NSUN5 (NOP2/Sun RNA methyltransferase 5): Immunohistochemistry, In situ hybridization, Luciferase reporter assay, Western blot (site UACUUUUAUUUUUUGGUGGUGAA); PMID 23139153
- PMAIP1 (phorbol-12-myristate-13-acetate-induced protein 1): Flow, Luciferase reporter assay, qRT-PCR (site UGGUGAA, AAGCU); PMID 24488097
- PTPN9 (protein tyrosine phosphatase non-receptor type 9): Luciferase reporter assay, Western blotting, qRT-PCR, Immunoprecipitaion (IP) (site UUUGGCUAGAUAAAUGUGGUGAA, AGAAUGUAUUAGUUUGUGGUGAC); PMID 35156900
- RAN (RAN, member RAS oncogene family): Immunofluorescence, Luciferase reporter assay, Microarray (site ACAUCACAUAUUCAGUGGUGAA, ACAUCACAAUAUUCAGUcGcGgu); PMID 26581983
- TUSC2 (tumor suppressor 2, mitochondrial calcium regulator): Luciferase reporter assay, Western blot (site GGUGGUUGGUGGGUGGUGAA); Luciferase reporter assay, Western blot, Other; PMID 19671678, 20130964
- TYMS (thymidylate synthetase): Luciferase reporter assay, Western blotting, qRT-PCR, in vitro cullelar assays (site UACUUAUAAAUAAGGUUGGUGAA); PMID 35003215
- VDAC1 (voltage dependent anion channel 1): CLASH, luciferasereporterassay, westernblotting, qrt-pcr; PMID 32210729

Weak evidence from CLASH, PMID 23622248 (100):
- PALD1 (phosphatase domain containing paladin 1)
- ADIPOR1 (adiponectin receptor 1)
- NME2 (NME/NM23 nucleoside diphosphate kinase 2)
- ATP1A1 (ATPase Na+/K+ transporting subunit alpha 1)
- MED24 (mediator complex subunit 24)
- INTS4 (integrator complex subunit 4)
- EIF4H (eukaryotic translation initiation factor 4H)
- TCOF1 (treacle ribosome biogenesis factor 1)
- HNRNPH1 (heterogeneous nuclear ribonucleoprotein H1)
- BCR (BCR activator of RhoGEF and GTPase)
- SRCAP (Snf2 related CREBBP activator protein)
- NOA1 (nitric oxide associated 1)
- RSRC2 (arginine and serine rich coiled-coil 2)
- RPL13A (ribosomal protein L13a)
- CPT1A (carnitine palmitoyltransferase 1A)
- RAD23B (RAD23 nucleotide excision repair protein B)
- STRN (striatin)
- IARS2 (isoleucyl-tRNA synthetase 2, mitochondrial)
- COL4A6 (collagen type IV alpha 6 chain)
- ACVR1B (activin A receptor type 1B)
- SH3BP2 (SH3 domain binding protein 2)
- STEAP2 (STEAP2 metalloreductase)
- MORN2 (MORN repeat containing 2)
- TRAP1 (TNF receptor associated protein 1)
- PTBP3 (polypyrimidine tract binding protein 3)
- PLEKHG2 (pleckstrin homology and RhoGEF domain containing G2)
- SUDS3 (SIN3A corepressor complex component SDS3)
- HSPA1B (heat shock protein family A (Hsp70) member 1B)
- PBX2 (PBX homeobox 2)
- RGS16 (regulator of G protein signaling 16)
- RNFT2 (ring finger protein, transmembrane 2)
- PPP2CA (protein phosphatase 2 catalytic subunit alpha)
- MKRN1 (makorin ring finger protein 1)
- ACTG1 (actin gamma 1)
- SETD1B (SET domain containing 1B, histone lysine methyltransferase)
- PHPT1 (phosphohistidine phosphatase 1)
- ADAR (adenosine deaminase RNA specific)
- MCM7 (minichromosome maintenance complex component 7)
- ZNF318 (zinc finger protein 318)
- OVCH2 (ovochymase 2)
- JTB (jumping translocation breakpoint)
- SCD (stearoyl-CoA desaturase)
- H2AZ1 (H2A.Z variant histone 1)
- MRPS16 (mitochondrial ribosomal protein S16)
- WNK1 (WNK lysine deficient protein kinase 1)
- CEP152 (centrosomal protein 152)
- DYRK2 (dual specificity tyrosine phosphorylation regulated kinase 2)
- DNLZ (DNL-type zinc finger)
- HNRNPA2B1 (heterogeneous nuclear ribonucleoprotein A2/B1)
- PDZRN3 (PDZ domain containing ring finger 3)
- PALS2 (protein associated with LIN7 2, MAGUK p55 family member)
- PPIA (peptidylprolyl isomerase A)
- MYH10 (myosin heavy chain 10)
- HSPA4 (heat shock protein family A (Hsp70) member 4)
- HSPD1 (heat shock protein family D (Hsp60) member 1)
- RPL7A (ribosomal protein L7a)
- RUVBL1 (RuvB like AAA ATPase 1)
- PDCD4 (programmed cell death 4)
- MAML1 (mastermind like transcriptional coactivator 1)
- FASN (fatty acid synthase)
- DGCR8 (DGCR8 microprocessor complex subunit)
- STMN3 (stathmin 3)
- RPL22 (ribosomal protein L22)
- CHD4 (chromodomain helicase DNA binding protein 4)
- TTC8 (tetratricopeptide repeat domain 8)
- PRIM1 (DNA primase subunit 1)
- SOD1 (superoxide dismutase 1)
- ATP2A2 (ATPase sarcoplasmic/endoplasmic reticulum Ca2+ transporting 2)
- GSTO1 (glutathione S-transferase omega 1)
- ACTL9 (actin like 9)
- CCNG1 (cyclin G1)
- AK3 (adenylate kinase 3)
- NUCLEOLIN (nucleolin multifunctional protein)
- HNRNPA1 (heterogeneous nuclear ribonucleoprotein A1)
- CBX5 (chromobox 5)
- SPART (spartin)
- METTL4 (methyltransferase 4, N6-adenosine)
- FKBP4 (FKBP prolyl isomerase 4)
- MSI1 (musashi RNA binding protein 1)
- TRAPPC1 (trafficking protein particle complex subunit 1)
- MEGF9 (multiple EGF like domains 9)
- GDF7 (growth differentiation factor 7)
- AGO1 (argonaute RISC component 1)
- MORC3 (MORC family CW-type zinc finger 3)
- E2F4 (E2F transcription factor 4)
- EEF1A1 (eukaryotic translation elongation factor 1 alpha 1)
- TSEN34 (tRNA splicing endonuclease subunit 34)
- TMX4 (thioredoxin related transmembrane protein 4)
- NUS1 (NUS1 dehydrodolichyl diphosphate synthase subunit)
- LDHB (lactate dehydrogenase B)
- PFAS (phosphoribosylformylglycinamidine synthase)
- PLCB3 (phospholipase C beta 3)
- FOXJ3 (forkhead box J3)
- CHTOP (chromatin target of PRMT1)
- ZNF354A (zinc finger protein 354A)
- ATP11A (ATPase phospholipid transporting 11A)
- C1orf115 (chromosome 1 open reading frame 115)
- RBM15B (RNA binding motif protein 15B)
- CCNA2 (cyclin A2)
- MT-ND6 (mitochondrially encoded NADH dehydrogenase 6)

Weak evidence from HITS-CLIP, PMID 19536157 (18):
CASP10, CHSY1, CPAP, FGD4, FRMPD3, IDH3B, KPNA5, LAIR1, MRM2, NKPD1, PDIK1L, PMPCA, RAB31, SEC24A, SLC16A5, SNU13, TMSB4X, ZFAND4

Weak evidence from HITS-CLIP, PMID 23313552 (24):
ABHD18, ADNP2, AKAP6, CACNG8, CCDC90B, CHEK1, CNBP, CNNM3, HBS1L, HEATR5A, IER3IP1, IYD, JARID2, LARS1, MAP4K2, ORMDL2, SLC35E1, SPATA2, STX12, TANGO2, TNRC6B, TRAT1, TYRO3, ZNF70

Weak evidence from HITS-CLIP, PMID 23706177 (1):
TRMT9B

Weak evidence from HITS-CLIP, PMID 23824327 (96):
ANTXR1 ART4 ATP1A2 ATP5MC1 ATXN3 BACE2 BORCS7 C2orf68 C6orf132 CDC73 CDKL1 CLEC17A CLN8 COL22A1 CTCFL CYB561A3 CYCS CYP2W1 DENND6A DPP8 EIF4E FPR1 GAN GAPVD1 GDE1
GGT7 GMEB1 GNA14 GNE GPR156 GSTM5 GTF2H3 HARBI1 HNRNPR ICA1L IFNAR1 IGFBP5 IPO9 KIAA0586 KIAA1958 KIF1B KIR3DX1 KLHL27 KREMEN1 LIPG LYPLA1 LZIC MICA MINDY2 MIOX
MLN MSRB3 MYO6 NGDN NUBPL PDF PLIN3 POLR3A PPDPF PTPRT PURB RANGAP1 RBM27 RRP36 RSBN1L SERPINA3 SHE SMCR8 SPIDR SPPL3 TAOK1 TENT5B TIAL1 TMEM192 TSPAN14
TTPAL UBN2 UEVLD UQCRB UTP6 VPS41 WDPCP YIPF4 ZDHHC22 ZMYM1 ZNF101 ZNF274 ZNF324B ZNF384 ZNF551 ZNF616 ZNF677 ZNF708 ZNF793 ZNF813 ZYG11B

Weak evidence from HITS-CLIP, PMID 24906430 (2):
CRISPLD2, SNX22

Weak evidence from HITS-CLIP, PMID 27418678 (7):
- PTPN14 (protein tyrosine phosphatase non-receptor type 14)
- PRKX (protein kinase cAMP-dependent X-linked catalytic subunit)
- RPL14 (ribosomal protein L14)
- ARGFX (arginine-fifty homeobox)
- C19orf47 (chromosome 19 open reading frame 47)
- ATAD3C (ATPase family AAA domain containing 3C)
- MRPS10 (mitochondrial ribosomal protein S10)

Weak evidence from HITS-CLIP, PMID 28735896 (1):
TULP4

Weak evidence from Microarray, PMID 16822819 (54):
ABCC3 AGR2 ALMS1 ATF6B CDK10 CES1 CHIC2 CLIC1 CPNE6 CPSF1 CYLD DCBLD2 DPH1 DPYSL3 EHD2 FBXW7 FUS GALT GOLGB1 GORASP2 HMGN1 HNF4A HNRNPD HPN IER3
IGF2-AS IL1R1 ISYNA1 KLC1 KLF10 LRP4 MED16 MMP23A NEK4 PEX13 PHF20 PIPOX PRKAR2A PRKD2 RAB28 RAD51 RBM4 RFX1 RXRB SNX1 TAF4B THEMIS2 TSPYL1 UMPS USO1
WDR6 ZNF175 ZNF208 ZNF302

Weak evidence from Microarray, qRT-PCR, PMID 16822819 (2):
ACVR1, TSPAN3

Weak evidence from Microarray, qRT-PCR, PMID 23710316 (1):
- IL18 (interleukin 18)

Weak evidence from PAR-CLIP, PMID 20371350 (3):
HIPK3 DLC1 RBM41

Weak evidence from PAR-CLIP, PMID 21572407 (6):
- CGAS (cyclic GMP-AMP synthase)
- CLPP (caseinolytic mitochondrial matrix peptidase proteolytic subunit)
- ZNF417 (zinc finger protein 417)
- SS18 (SS18 subunit of BAF chromatin remodeling complex)
- TFDP2 (transcription factor Dp-2)
- PCYT1A (phosphate cytidylyltransferase 1A, choline)

Weak evidence from PAR-CLIP, PMID 22012620 (16):
ALX1, CMBL, GPR26, HOXA13, LRPAP1, NRL, ORMDL3, RAVER2, RNF222, RRAD, SKP1, SYNGR1, TADA2A, TERT, TMF1, YOD1

Weak evidence from PAR-CLIP, PMID 22100165 (1):
- LRIT3 (leucine rich repeat, Ig-like and transmembrane domains 3)

Weak evidence from PAR-CLIP, PMID 22291592 (3):
ALDOA NKD2 ZBTB40

Weak evidence from PAR-CLIP, PMID 23446348 (47):
- AGTPBP1 (ATP/GTP binding carboxypeptidase 1)
- CSNK1E (casein kinase 1 epsilon)
- GMPS (guanosine monophosphate synthase)
- SSC5D (scavenger receptor cysteine rich family member with 5 domains)
- ZNF584 (zinc finger protein 584)
- TRIM72 (tripartite motif containing 72)
- LMOD3 (leiomodin 3)
- OTUD6A (OTU deubiquitinase 6A)
- SHISA9 (shisa family member 9)
- FGB (fibrinogen beta chain)
- UBA2 (ubiquitin like modifier activating enzyme 2)
- PHC3 (polyhomeotic homolog 3)
- DMXL1 (Dmx like 1)
- TRPV2 (transient receptor potential cation channel subfamily V member 2)
- HACD4 (3-hydroxyacyl-CoA dehydratase 4)
- ABCA6 (ATP binding cassette subfamily A member 6)
- GLA (galactosidase alpha)
- TRMO (tRNA methyltransferase O)
- SAMD8 (sterile alpha motif domain containing 8)
- PHAX (phosphorylated adaptor for RNA export)
- SPRING1 (SREBF pathway regulator in golgi 1)
- TMEM154 (transmembrane protein 154)
- ZFR2 (zinc finger RNA binding protein 2)
- LRRC58 (leucine rich repeat containing 58)
- ATP8B1 (ATPase phospholipid transporting 8B1)
- GSTK1 (glutathione S-transferase kappa 1)
- QSOX1 (quiescin sulfhydryl oxidase 1)
- NUDT3 (nudix hydrolase 3)
- RDH11 (retinol dehydrogenase 11)
- FBXL13 (F-box and leucine rich repeat protein 13)
- ALG1 (ALG1 chitobiosyldiphosphodolichol beta-mannosyltransferase)
- MANEAL (mannosidase endo-alpha like)
- DIPK2B (divergent protein kinase domain 2B)
- CEP19 (centrosomal protein 19)
- NAA50 (N-alpha-acetyltransferase 50, NatE catalytic subunit)
- DNASE2 (deoxyribonuclease 2, lysosomal)
- SLC4A1 (solute carrier family 4 member 1 (Diego blood group))
- ZMIZ2 (zinc finger MIZ-type containing 2)
- PNPLA3 (patatin like domain 3, 1-acylglycerol-3-phosphate O-acyltransferase)
- RAB3B (RAB3B, member RAS oncogene family)
- ORAI2 (ORAI calcium release-activated calcium modulator 2)
- IFT38 (intraflagellar transport 38)
- DDX19B (DEAD-box helicase 19B)
- RBM4B (RNA binding motif protein 4B)
- PGPEP1 (pyroglutamyl-peptidase I)
- DBT (dihydrolipoamide branched chain transacylase E2)
- GPN2 (GPN-loop GTPase 2)

Weak evidence from PAR-CLIP, PMID 23592263 (3):
- FOXN3 (forkhead box N3)
- ZNF784 (zinc finger protein 784)
- HSPA6 (heat shock protein family A (Hsp70) member 6)

Weak evidence from PAR-CLIP, PMID 23708386 (2):
SOX11, MYOZ3

Weak evidence from PAR-CLIP, PMID 24398324 (2):
SOD2, UTP4

Weak evidence from PAR-CLIP, PMID 26701625 (4):
MYH9 NEMP2 SEMA6B WASF2

Weak evidence from PAR-CLIP, PMID 27292025 (3):
- ZNF747 (zinc finger protein 747)
- ARSL (arylsulfatase L)
- EIF5AL1 (eukaryotic translation initiation factor 5A like 1)

microRNA: hsa-miR-197-3p
